Pathway figure: Combined Metabolomic and Genetic Approaches Reveal a Link between the Polyamine Pathway and Albumin 2 in Developing Pea Seeds
Paper: Combined Metabolomic and Genetic Approaches Reveal a Link between the Polyamine Pathway and Albumin 2 in Developing Pea Seeds. Helene Vigeolas, et al. Plant Physiol. 2008 Jan;146(1):74-82. PMC2230549, F6

Caption: Changes in metabolite profiles in PA2-deficient lines (JI 1345 mutant and BC lines where the mutation was backcrossed to ‘Birte’) compared with those of ‘Birte’ at different stages of seed development (10, 20, 30, and 50 DAF, the last refers to mature seeds [MS]). Changes in metabolite levels were calculated as the ratio between the level in the PA2-deficient lines and the control (‘Birte’) and are listed in Supplemental Figure S1. To visualize the changes, significant increases or decreases are indicated in red and blue, respectively, within a metabolic scheme (P < 0.05 using the Student's t test of Excel).
